# AT5G62065, protease inhibitor/seed storage/LTP family protein (Arabidopsis thaliana)

Lipid-related gene in the LIPID MAPS Proteome Database (LMP011209). Gene ID 5008322. UniProt Q9FIT2.

Alternate names: protease inhibitor/seed storage/LTP family protein
Function: Plant non-specific lipid-transfer proteins transfer phospholipids as well as galactolipids across membranes. May play a role in wax or cutin deposition in the cell walls of expanding epidermal cells and certain secretory tissues (By similarity). {ECO:0000250}.
Similarity: Belongs to the plant LTP family. {ECO:0000305}.
GO function: lipid binding (IEA)
GO process: lipid transport (IEA)
Domains: Bifunctional inhibitor/plant lipid transfer protein/seed storage helical domain; Plant lipid transfer protein/Par allergen